Organism: Escherichia coli K-12 MG1655
Source: RegulonDB 14.5
Regulator type: transcription factor
Targets: 6 genes (0 activated, 6 repressed, 0 both)
Site symmetry: inverted-repeat
Sequences: binding site in capitals, flanks in lower case

Regulated transcription units and genes:
- deoCABD (promoter deoCp1, sigma70): deoC, deoxyribose-phosphate aldolase; deoA, thymidine phosphorylase; deoB, phosphopentomutase; deoD, purine nucleoside phosphorylase
    repressor, site atctcgtcttGTGTTAGAATTCTAACatacggttgc at -8.0 from the transcription start; strong evidence (a person inferred or reviewed a computer inference of sequence function based on similarity to a consensus sequence.; site mutation). PMID 2667765, 3019678
    repressor, site gcaggaagctGTGGGTAAGGCAGATTgttttctgct at 269.0 from the transcription start; strong evidence (a person inferred or reviewed a computer inference of sequence function based on similarity to a consensus sequence.; site mutation). PMID 2667765, 3019678
    repressor, site cgcgcggcaaTCCCTTCTTTTTCACAcagcaagtta at -608.0 from the transcription start; strong evidence (a person inferred or reviewed a computer inference of sequence function based on similarity to a consensus sequence.; site mutation). PMID 2667765, 3019678
- deoCABD (promoter deoCp2, sigma70): deoC, deoxyribose-phosphate aldolase; deoA, thymidine phosphorylase; deoB, phosphopentomutase; deoD, purine nucleoside phosphorylase
    repressor, site tgcggagtagATGTTAGAATACTAACaaactcgcaa at -8.0 from the transcription start; strong evidence (a person inferred or reviewed a computer inference of sequence function based on similarity to a consensus sequence.; site mutation; high-throughput dna affinity purification (dap) sequencing). PMID 34824476, 2667765, 3019678
    repressor, site attgttttctGCTTCCAGTGCCAGAAaatggcgctt at -308.0 from the transcription start; strong evidence (a person inferred or reviewed a computer inference of sequence function based on similarity to a consensus sequence.; site mutation). PMID 2667765, 3019678
    repressor, site gtagccccctTTTGTGAAAATTTTATcatgcaccgg at -887.0 from the transcription start; strong evidence (a person inferred or reviewed a computer inference of sequence function based on similarity to a consensus sequence.; site mutation). PMID 2667765, 3019678
- nupG (promoter nupGp, sigma70): nupG, nucleoside:H+ symporter NupG
    repressor; weak evidence (a person inferred or reviewed a computer inference of sequence function based on similarity to a consensus sequence.; gene expression analysis). PMID 2115441, 8729576
- tsx (promoter tsxp1, sigma70): tsx, nucleoside-specific channel-forming protein Tsx
    repressor, site cccgtcatttTGTTACTCTGCTTACAtcacctggat at -7.5 from the transcription start; weak evidence (binding of cellular extracts; gene expression analysis; high-throughput dna affinity purification (dap) sequencing). PMID 2826388, 34824476, 2265760

Regulon: DeoR regulon
The transcriptional repressor DeoR, for "Deoxyribose Regulator," is involved in the negative expression of genes related to transport and catabolism of deoxyribonucleoside nucleotides DeoR belongs to the DeoR family of transcriptional regulators. This protein consists of two domains, an amino-terminal domain that contains a potential helix-turn-helix DNA-binding motif and a carboxy-terminal domain involved in the oligomerization and the recognition of a possible co-inducer DeoR is an octamer in solution and it forms multiple complexes (oligomers) in its target promoters; the cooperative binding of this regulator to different tandem inverted repeat sequences generates a repression DNA loop. The binding targets for DeoR consist of 16-nucleotide inverted repeat sequences that possess conserved motifs.
Encoded by: deoR
Also called: NucR; DeoR; transcriptional repressor for deo operon, tsx, nupG
Active forms: DeoR
